Urate degradation in Oryctolagus cuniculus (Rabbit)

Class: Purine metabolism

Sub-pathway: (S)-allantoin from urate
Step 1 of 3: Uricase, gene UOX, UniProt P11645, EC 1.7.3.3
  urate + O2 + H2O = 5-hydroxyisourate + H2O2 [RHEA:21368]
  Location: Peroxisome
